Organism: Homo sapiens

Receptors in cell-cell communication lists:
1. TIGIT (T-cell immunoreceptor with Ig and ITIM domains): listed by CellChatDB (via LIANA), CellChatDB v2, CellPhoneDB (via LIANA), CellPhoneDB v5, Cellinker (via LIANA), ICELLNET (via LIANA), ICELLNET v2, LIANA consensus, LRdb, NicheNet v1, NicheNet v2, OmniPath ligrecextra; NECTIN signalling; cell-cell contact; KEGG: hsa04514; Signaling by Nectin; ligand-receptor; Checkpoint: Nectin; stimulation; PMID 1313846, 26927206, 30759143, 21982860
2. NECTIN2 (Nectin-2): listed by Baccin 2019 (via LIANA), CellCall (via LIANA), CellChatDB (via LIANA), CellChatDB v2, CellPhoneDB (via LIANA), Cellinker (via LIANA), LIANA consensus, NicheNet v2, OmniPath ligrecextra, connectomeDB2020; NECTIN signalling; cell-cell contact; plasma membrane ligand; PMID 23027581, 12011057, 11544254, 21982860, 22902367, 33961781, 23758976, 26186194, 17823505
3. PVR (Poliovirus receptor): listed by CellChatDB (via LIANA), CellChatDB v2, CellPhoneDB v5, Cellinker (via LIANA), HPMR (via LIANA), ICELLNET v2, LIANA consensus, NicheNet v2, connectomeDB2020; NECTIN signalling; cell-cell contact; Signaling by Nectin; ligand-receptor; plasma membrane ligand; PMID 23027581, 19011627, 12740392, 11544254, 12011057
4. NECTIN1 (Nectin-1): listed by CellCall (via LIANA), CellChatDB (via LIANA), CellChatDB v2, Cellinker (via LIANA), ConnectomeDB2025, LIANA consensus, NicheNet v1, NicheNet v2; NECTIN signalling; cell-cell contact; PMID 23027581, 11544254, 12011057
5. CADM1 (Cell adhesion molecule 1): listed by Baccin 2019 (via LIANA), ConnectomeDB2025, LIANA consensus, NicheNet v2, connectomeDB2020; plasma membrane ligand; inferred from the human pair; PMID 22703826
6. CADM3 (Cell adhesion molecule 3): listed by Baccin 2019 (via LIANA), ConnectomeDB2025, NicheNet v2, connectomeDB2020; most lists have ligand and receptor the other way round; plasma membrane ligand; inferred from the human pair; PMID 15741237
7. GUCY2D (Retinal guanylyl cyclase 1): listed by NicheNet v2
8. INPP5K (Inositol polyphosphate 5-phosphatase K): listed by NicheNet v1; predicted
9. [this ligand] (Nectin-3): listed by connectomeDB2020; plasma membrane ligand; PMID 11544254

Ligand: NECTIN3
Protein name: Nectin-3